Protein lipoylation via endogenous pathway in Nostoc sp. (strain PCC 7120 / SAG 25.82 / UTEX 2576)

Class: Protein modification

Sub-pathway: protein N(6)-(lipoyl)lysine from octanoyl-[acyl-carrier-protein]
Step 1 of 2: Octanoyltransferase, gene lipB (alr3185), UniProt Q8YSA4, EC 2.3.1.181
  octanoyl-[ACP] + L-lysyl-[protein] = N(6)-octanoyl-L-lysyl-[protein] + holo-[ACP] + H(+) [RHEA:17665]
  Location: Cytoplasm
  Evidence for the pathway: by sequence model
Step 2 of 2: Lipoyl synthase 1, gene lipA1 (all1694), UniProt Q8YWC1, EC 2.8.1.8
  [[Fe-S] cluster scaffold protein carrying a second [4Fe-4S](2+) cluster] + N(6)-octanoyl-L-lysyl-[protein] + 2 oxidized [2Fe-2S]-[ferredoxin] + 2 S-adenosyl-L-methionine + 4 H(+) = [[Fe-S] cluster scaffold protein] + N(6)-[(R)-dihydrolipoyl]-L-lysyl-[protein] + 4 Fe(3+) + 2 hydrogen sulfide + 2 5'-deoxyadenosine + 2 L-methionine + 2 reduced [2Fe-2S]-[ferredoxin] [RHEA:16585]
  Cofactors: [4Fe-4S] cluster
  Location: Cytoplasm
  Evidence for the pathway: by sequence model
Step 2 of 2: Lipoyl synthase 2, gene lipA2 (alr1282), UniProt Q8YXD1, EC 2.8.1.8
  [[Fe-S] cluster scaffold protein carrying a second [4Fe-4S](2+) cluster] + N(6)-octanoyl-L-lysyl-[protein] + 2 oxidized [2Fe-2S]-[ferredoxin] + 2 S-adenosyl-L-methionine + 4 H(+) = [[Fe-S] cluster scaffold protein] + N(6)-[(R)-dihydrolipoyl]-L-lysyl-[protein] + 4 Fe(3+) + 2 hydrogen sulfide + 2 5'-deoxyadenosine + 2 L-methionine + 2 reduced [2Fe-2S]-[ferredoxin] [RHEA:16585]
  Cofactors: [4Fe-4S] cluster
  Location: Cytoplasm
  Function: Catalyzes the radical-mediated insertion of two sulfur atoms into the C-6 and C-8 positions of the octanoyl moiety bound to the lipoyl domains of lipoate-dependent enzymes, thereby converting the octanoylated domains into lipoylated derivatives.
  Evidence for the pathway: by sequence model
